Amylases alpha
Organism: Homo sapiens
Source: HGNC, mainclass

Members (5):
1. AMY1A, AMY1B, AMY1C, AMY2A, AMY2B